Curated chemical-gene interactions, Comparative Toxicogenomics Database
Organism: Anguilla anguilla

Interactions in context:
- AQP10 protein results in increased transport of the compound (PMID 19684221)
- AQP3 protein results in increased transport of the compound (PMID 19684221)

Compound: Glycerol (MeSH D005990)
